A lipid-related gene of Saccharomyces cerevisiae S288c (LIPID MAPS Proteome Database).

Function: Involved in the import of activated long-chain fatty acids from the cytosol to the peroxisomal matrix
Function: Involved in the import of activated long-chain fatty acids from the cytosol to the peroxisomal matrix. {ECO:0000269 PubMed:8670886}.
Similarity: Belongs to the ABC transporter superfamily. ABCD family. Peroxisomal fatty acyl CoA transporter (TC 3.A.1.203) subfamily
Similarity: Belongs to the ABC transporter superfamily. ABCD family. Peroxisomal fatty acyl CoA transporter (TC 3.A.1.203) subfamily. {ECO:0000305}.
Similarity: Contains 1 ABC transmembrane type-1 domain
Similarity: Contains 1 ABC transmembrane type-1 domain. {ECO:0000255 PROSITE-ProRule:PRU00441}.
Similarity: Contains 1 ABC transporter domain
Similarity: Contains 1 ABC transporter domain. {ECO:0000255 PROSITE-ProRule:PRU00434}.
Subcellular Location: Peroxisome membrane; Multi-pass membrane protein.
Subunit: Forms a heterodimer with PXA1.
KEGG pathways: ABC transporters; Peroxisome
Reactome pathways: ABCA transporters in lipid homeostasis; ABC-family proteins mediated transport; alpha-linolenic acid (ALA) metabolism; alpha-linolenic (omega3) and linoleic (omega6) acid metabolism; Beta-oxidation of very long chain fatty acids; Linoleic acid (LA) metabolism; Metabolism; Metabolism of lipids and lipoproteins; Peroxisomal lipid metabolism; Transmembrane transport of small molecules
GO function: ATPase activity, coupled to transmembrane movement of substances (IDA); ATP binding (IEA); peroxisomal fatty-acyl-CoA transporter activity (IGI)
GO process: fatty acid beta-oxidation (IGI); fatty acid transmembrane transport (IDA); fatty-acyl-CoA transport (IGI); long-chain fatty acid catabolic process (IMP); peroxisomal long-chain fatty acid import (IGI); very long-chain fatty acid catabolic process (IMP)
GO component: integral component of peroxisomal membrane (IDA)
Domains: AAA+ ATPase domain; ABC transporter type 1, transmembrane domain; ABC_Peroxi_TM; ABC_transporter-like; P-loop containing nucleoside triphosphate hydrolase; Peroxysomal long chain fatty acyl transporter

The entry described above is PXA2, ATP-binding cassette long-chain fatty acid transporter PXA2 (Saccharomyces cerevisiae S288c).